Regulon: cg1410 regulon
Organism: Corynebacterium glutamicum ATCC 13032
Source: CoryneRegNet 7

Repressed targets (10):
- rbsK2 (cg2554): site tgaaaacgtttgca, experimental, PMID 19118356
Operon starting at cg1547
  - iunH3 (cg1543): experimental, PMID 19118356
  - rbsK1 (cg1546): experimental, PMID 19118356
  - ccpA1 (cg1547): site tgtaatcgtttgca and agcaatcgattaca, experimental, PMID 19118356
  - cg1545: experimental, PMID 19118356
Operon starting at cg1410
  - cg1410: site tgcaatcgattgca, experimental, PMID 19118356
  - cg1411: experimental, PMID 19118356
  - cg1413: experimental, PMID 19118356
  - cg1412: experimental, PMID 19118356
  - cg1414: experimental, PMID 19118356
